Pathway figure: Cilia-dependent regulation of PDGFRA signaling pathway
Paper: Primary Cilium in Cancer Hallmarks. Lucilla Fabbri, et al. Int J Mol Sci. 2019 Mar;20(6):1336. PMC6471594, F3
Candidate Homo sapiens genes, from OCR of the figure and alias matching: IFT88, PDGFRA, PI3, IFT20, PDGFRB

Caption: Cilia-dependent regulation of PDGFRα signaling pathway. (A) Schematic representation of the cilia-dependent PDGFRα signaling pathway. The α isoform of the PDGFR receptor is located at the ciliary membrane, whereas the β isoform is on the plasma membrane. The binding of the PDGF ligand to the PDGFRα receptor activates downstream signaling, such as PI-3/Akt and MEK/ERK. The aberrant activation of the pathway induces tumorigenesis. (B) The absence of the cilium can (i) repress the aberrant PDGFRα signaling pathway, thus potentially inhibiting tumorigenesis, or (ii) hyperactivate the pathway, due to a PDGFRα mislocalization to the plasma membrane, thus expanding the signal and inducing tumorigenesis. ERK: Extracellular signal–regulated kinase; IFT: Intraflagellar transport; PDGF: Platelet-derived growth factor; PI-3: phosphoinositide-3; PDGFRα Platelet-derived growth factor receptor α.
